Regulog: NrtR - Various betaproteobacteria
Species: Various betaproteobacteria
Database: RegPrecise 3
Biological process: NAD biosynthesis
Effector: Adenosine diphosphate ribose
Regulator family: NrtR
Regulator type: Transcription factor
Regulation mode: repressor
Genomes: Thauera sp. MZ1T (2 genes); Chromobacterium violaceum ATCC 12472 (3 genes)
Most common sites: TTAGTGGCACAGAGACACCTA, TAGGTGTCTCTGTGCCACTAA, TTAGTTGGTTATTTCGACTAA, TTAGTTGAATTTTGCAACTAA, TTAGTTGCAAAATTCAACTAA, TTAGTCGAAATAACCAACTAA

Regulated gene orthologs, most conserved first:
- nrtR (Nudix-related transcriptional regulator NrtR): 2 of 2 genomes (Tmz1t_0345, CV0032)
- nrtX (NrtR-regulated hypothetical OrfX, Band 7 protein domain): 1 of 2 genomes (Tmz1t_0346)
- prs (Ribose-phosphate pyrophosphokinase (EC 2.7.6.1)): 1 of 2 genomes (CV0033)
- nadV (Nicotinamide phosphoribosyltransferase (EC 2.4.2.12)): 1 of 2 genomes (CV0034)
